# Raltitrexed (JAN/USAN/INN)
KEGG drug D01064
Also called: Tomudex (TN)

## Properties
  Formula: C21H22N4O6S
  Exact mass: 458.1260
  Mol weight: 458.49

## Efficacy
  Antineoplastic, Antimetabolite

## Targets
  TYMS

## Pathways of the targets
  Pyrimidine metabolism (hsa00240)
  One carbon pool by folate (hsa00670)

## Class
  Antineoplastic
  DG02018  Antimetabolite
  DG01978  Folic acid analog

## Classification
  Anatomical Therapeutic Chemical (ATC) classification > L ANTINEOPLASTIC AND IMMUNOMODULATING AGENTS > L01 ANTINEOPLASTIC AGENTS > L01B ANTIMETABOLITES > L01BA Folic acid analogues > L01BA03 Raltitrexed
  Drug groups > Antineoplastic > DG02018  Antimetabolite > DG01978  Folic acid analog
  Target-based classification of drugs > Enzymes > Transferases (EC2) > Methyltransferases > TYMS

## Comment
  AAdvanced colorectal cancer treatment
  Same as: C11372
  ATC code: L01BA03

## Cross-references
  CAS: 112887-68-0
  PubChem: 7848127
  PDB-CCD: D16[PDBj]
  LigandBox: D01064
  NIKKAJI: J409.820J
